2-hydroxypyridine,hydrogen-donor:oxygen oxidoreductase (5-hydroxylating)
KEGG reaction R03206

Equation
2-Hydroxypyridine + Reduced acceptor + Oxygen <=> 2,5-Dihydroxypyridine + Acceptor + H2O

Compounds
H2O (C00001, H2O)
Oxygen (C00007, O2)
Acceptor (C00028)
Reduced acceptor (C00030)
2,5-Dihydroxypyridine (C01059, C5H5NO2)
2-Hydroxypyridine (C02502, C5H5NO)

Substrate-product pairs
2,5-Dihydroxypyridine / 2-Hydroxypyridine (RC00490)

Enzymes
2-hydroxypyridine 5-monooxygenase (EC 1.14.99.26)

Cross-references
RHEA: 16976
